Organism: Homo sapiens
Source: CellChatDB, pathway

Members (8):
- CD1D, CD209, CD8A, CEACAM1, CEACAM5, CEACAM6, CEACAM8, SELE

Category: CEACAM